GAB2 (GRB2-associated binding protein 2)
Signalling relations curated in SPIKE. Organism: Homo sapiens.

Upstream: E2F2 activates (+) GAB2 by transcription regulation. CDTYPE:UNKNOWN_TRANSITION
CELLDESIGNER_TYPE: TRANSCRIPTIONGenerated from Curie catalysis cre1034 and reaction (re1034) [Calzone 2008, PMID 18319725]
Upstream: E2F3 activates (+) GAB2 by transcription regulation. CDTYPE:UNKNOWN_TRANSITION
CELLDESIGNER_TYPE: TRANSCRIPTIONGenerated from Curie catalysis cre1066 and reaction (re1066) [Calzone 2008, PMID 18319725]
Upstream: E2F1 activates (+) GAB2 by transcription regulation. Generated from Curie catalysis cre950 and reaction () [Calzone 2008, PMID 18319725]
Upstream: LCK activates (+) GAB2 by phosphorylation [Yamasaki 2001, PMID 11572860]
Upstream: ZAP70 activates (+) GAB2 by phosphorylation [Yamasaki 2001, PMID 11572860]
Upstream: SYK activates (+) GAB2 by phosphorylation [Maus 2009, PMID 18950707]
Upstream: LYN activates (+) GAB2 by phosphorylation [Maus 2009, PMID 18950707]
Upstream: MAPK1 inhibits (-) GAB2 by phosphorylation [Arnaud 2004, PMID 15356145]
Upstream: MAPK3 inhibits (-) GAB2 by phosphorylation [Arnaud 2004, PMID 15356145]
Upstream: PTPN11 inhibits (-) GAB2 by dephosphorylation [Nishida 1999, PMID 10068651]
Interacts with: SHC1 [PMID 8995358, 10704825]; EGFR (Y2H) [PMID 17145710]; GRB2 (Y2H) [PMID 9973481, 10913131, 16199887, 17145710]; SRC [PMID 12464621]; CRKL [PMID 11334882]; PIK3R1 (Y2H) [PMID 9973481, 10973965, 16219545, 17145710]; PIK3R2 [PMID 9973481]; YWHAB [PMID 19172738]; ZAP70 [PMID 11572860]; GRAP2 [PMID 12640133]; LAT [PMID 11572860]; PPP3CA [PMID 18586679]; MAPK1 [PMID 12008033]; MAPK4 [PMID 12008033]; MAPK3 [PMID 12008033, 15356145]; PTPN6 [PMID 11812650]; PTPN11 (Y2H) [PMID 9885561, 17145710]; KIT [PMID 16873377]